MNXR203743: reaction in the MetaNetX namespace

Reaction: S-adenosyl-L-homocysteine (MNXM1102167) + (1S,4S)-4-[(4-methoxyphenyl)methyl]-2-methyl-2,5-diazaspiro[bicyclo[3.2.1]octane-6,1'-cyclohexan]-4'-one (MNXM1412645) + H(+) (MNXM1) = S-adenosyl-L-methionine (MNXM1363767) + (1S,4S)-4-[(4-hydroxyphenyl)methyl]-2-methyl-2,5-diazaspiro[bicyclo[3.2.1]octane-6,1'-cyclohexan]-4'-one (MNXM1412643)
Mass and charge balanced.
Compounds:
- S-adenosyl-L-homocysteine (MNXM1102167; chebi:57856), C14H20N6O5S, charge 0, SMILES NC1=NC=NC2=C1N=CN2[C@@H]1O[C@H](CSCC[C@H]([NH3+])C(=O)[O-])[C@@H](O)[C@H]1O
- (1S,4S)-4-[(4-methoxyphenyl)methyl]-2-methyl-2,5-diazaspiro[bicyclo[3.2.1]octane-6,1'-cyclohexan]-4'-one (MNXM1412645; chebi:233178), C20H29N2O2, charge 1, SMILES COC1=CC=C(C[C@H]2CN(C)[C@@H]3C[NH+]2C2(CCC(=O)CC2)C3)C=C1
- H(+) (MNXM1; mnx:PROTON), H, charge 1, SMILES [H+]
- S-adenosyl-L-methionine (MNXM1363767; chebi:59789), C15H23N6O5S, charge 1, SMILES C[S+](CC[C@H]([NH3+])C(=O)[O-])C[C@H]1O[C@@H](N2C=NC3=C2N=CN=C3N)[C@H](O)[C@@H]1O
- (1S,4S)-4-[(4-hydroxyphenyl)methyl]-2-methyl-2,5-diazaspiro[bicyclo[3.2.1]octane-6,1'-cyclohexan]-4'-one (MNXM1412643; chebi:233176), C19H27N2O2, charge 1, SMILES CN1C[C@H](CC2=CC=C(O)C=C2)[NH+]2C[C@@H]1CC21CCC(=O)CC1

The same reaction in each source database:
- Rhea 83595: (1S,4S)-4-[(4-hydroxyphenyl)methyl]-2-methyl-2,5-diazaspiro[bicyclo[3.2.1]octane-6,1'-cyclohexan]-4'-one + S-adenosyl-L-methionine = (1S,4S)-4-[(4-methoxyphenyl)methyl]-2-methyl-2,5-diazaspiro[bicyclo[3.2.1]octane-6,1'-cyclohexan]-4'-one + S-adenosyl-L-homocysteine + H(+)
